Curated chemical-gene interactions, Comparative Toxicogenomics Database
Organism: Mus musculus

Interactions in context:
- the compound inhibits the reaction [Acetaminophen affects the localization of AIFM1 protein] (PMID 19931551)

Compound: BGP 15 (MeSH C405586)
